Pathway: lipopolysaccharide biosynthesis
Organism: Pseudomonas fluorescens (strain SBW25)

Class: Bacterial outer membrane biogenesis

Member: Bifunctional polymyxin resistance protein ArnA, gene arnA (PFLU_3041), UniProt C3KAD2, EC 2.1.2.13, 1.1.1.305
  UDP-alpha-D-glucuronate + NAD(+) = UDP-beta-L-threo-pentopyranos-4-ulose + CO2 + NADH [RHEA:24702]
  UDP-4-amino-4-deoxy-beta-L-arabinose + (6R)-10-formyltetrahydrofolate = UDP-4-deoxy-4-formamido-beta-L-arabinose + (6S)-5,6,7,8-tetrahydrofolate + H(+) [RHEA:24706]
  Evidence for the pathway: by sequence model
Member: Undecaprenyl-phosphate 4-deoxy-4-formamido-L-arabinose transferase, gene arnC (PFLU_3042), UniProt C3KAD3, EC 2.4.2.53
  UDP-4-deoxy-4-formamido-beta-L-arabinose + di-trans,octa-cis-undecaprenyl phosphate = 4-deoxy-4-formamido-alpha-L-arabinopyranosyl di-trans,octa-cis-undecaprenyl phosphate + UDP [RHEA:27722]
  Location: Cell inner membrane; Multi-pass membrane protein
  Function: Catalyzes the transfer of 4-deoxy-4-formamido-L-arabinose from UDP to undecaprenyl phosphate. The modified arabinose is attached to lipid A and is required for resistance to polymyxin and cationic antimicrobial peptides.
  Evidence for the pathway: by sequence model
Member: Probable 4-amino-4-deoxy-L-arabinose-phosphoundecaprenol flippase subunit ArnE, gene arnE (PFLU_3038), UniProt C3KAC9
  Location: Cell inner membrane; Multi-pass membrane protein
  Function: Translocates 4-amino-4-deoxy-L-arabinose-phosphoundecaprenol (alpha-L-Ara4N-phosphoundecaprenol) from the cytoplasmic to the periplasmic side of the inner membrane.
  Evidence for the pathway: by sequence model
Member: 2-dehydro-3-deoxyphosphooctonate aldolase, gene kdsA (PFLU_1290), UniProt C3K6H5, EC 2.5.1.55
  D-arabinose 5-phosphate + phosphoenolpyruvate + H2O = 3-deoxy-alpha-D-manno-2-octulosonate-8-phosphate + phosphate [RHEA:14053]
  Location: Cytoplasm
  Evidence for the pathway: by sequence model
Member: 3-deoxy-manno-octulosonate cytidylyltransferase, gene kdsB (PFLU_3770), UniProt C3JY27, EC 2.7.7.38
  3-deoxy-alpha-D-manno-oct-2-ulosonate + CTP = CMP-3-deoxy-beta-D-manno-octulosonate + diphosphate [RHEA:23448]
  Location: Cytoplasm
  Function: Activates KDO (a required 8-carbon sugar) for incorporation into bacterial lipopolysaccharide in Gram-negative bacteria.
  Evidence for the pathway: by sequence model
